Category: trans-golgi network
Organism: Homo sapiens
Source: Ramilowski location, location

Members (33):
AP1AR, AP4B1, AP4E1, AP4M1, AP4S1, BACE1, BMP1, BST2, CBY1, CD74, CDH1, CERKL, CLASP1, CLASP2, DPY30, GAK, GSAP, OPTN, PHETA1, PHETA2, PRKD2, RAB30, RAB31, RAB43, RAB7B, RSC1A1, SCOC, SH3RF1, SNX9, TBC1D14, VPS51, WDR44, WIPI1